Pantol (cpd03534) in ModelSEED biochemistry

formula C9H19NO4, charge 0, mass 205.0; SMILES CC(C)(CO)[C@@H](O)C(=O)NCCCO; InChIKey SNPLKNRPJHDVJA-ZETCQYMHSA-N

Synonyms: (+)-Panthenol; (R)-2,4-Dihydroxy-N-(3-hydroxypropyl)-3,3-dimethylbutanamide; 2,4-Dihydroxy-N-(3-hydroxypropyl)-3,3-dimethylbutanamide; 2,4-dihydroxy-N-(3-hydroxypropyl)-3,3-dimethyl butanamide; Bepanthen; Bepanthene; Bepantol; Cozyme

KEGG C05944; MetaCyc PANTOTHENOL

Formed in:
- PAN + A <=> Pantol + AH2 (rxn06534)
- PAN + 2 AH2 <=> H2O + Pantol + 2 A (rxn11582)